SynGO synapse annotation of Cltc
GO-CAM causal activity model. Organism: Mus musculus.
Rationale: Figure 11 (S,T) shows clathrin localization at the postsynaptic membrane, to the side of the spine and near the PSD, using immunogold labeling in excitatory asymmetric synapses of the mouse hippocampal CA1 region. The antibody is specific to clathrin heavy chain. Experimental description: "Three male C57BL/6 mice in the 10th to 12th postnatal weeks (CLEA Japan) were used for each analysis, including in situ hybridization, immunostaining, immunoelectron microscopy, and immunoblotting assays" antibody: Abcam Cat# 21679 (ab21679), RRID:AB_2083165

Annotated activities:
1. activity of Cltc [electron microscopy, immunodetection assay: PMID 32341099]
   occurs in: postsynaptic endocytic zone (part of glutamatergic synapse (part of hippocampal formation)) [PMID 32341099]

Gene products: Cltc